MNXR145022: 1,4-alpha-glucan branching enzyme (glycogen -> bglycogen)

Reaction: Glycogen = Branching glycogen
Mass and charge balanced.
Compounds:
- Glycogen (MNXM738131; keggC:C00182), C24H42O21, charge 0, SMILES OC[C@H]1O[C@H](OC[C@H]2O[C@H](O[C@H]3[C@H](O)[C@@H](O)[C@@H](O)O[C@@H]3CO)[C@H](O)[C@@H](O)[C@@H]2O[C@H]2O[C@H](CO)[C@@H](O)[C@H](O)[C@H]2O)[C@H](O)[C@@H](O)[C@@H]1O
- Branching glycogen (MNXM8348; biggM:bglycogen), C24H42O21, charge 0, SMILES OCC1OC(OCC2OC(OC3C(CO)OC(O)C(O)C3O)C(O)C(O)C2OC2OC(CO)C(O)C(O)C2O)C(O)C(O)C1O
EC numbers: 2.4.1.18 (1,4-alpha-glucan branching enzyme)

The same reaction in each source database:
- ModelSEED rxn08605 (1,4-alpha-glucan branching enzyme (glycogen -> bglycogen); GLBRAN2; glycogen debranching enzyme (bglycogen -> glycogen)): Glycogen = branching glycogen
